Organism: Bacillus licheniformis DSM 13
Source: RegPrecise 3
Regulator type: RNA regulatory element
Size: 1 genes in 1 operons
Method: comparative genomics reconstruction; positions are relative to the first gene's start codon

Regulated operons:
- metE. Element: ATTTCATCGCCGGGA... at -338 (score 114). Genes: metE (BLi01422): 5-methyltetrahydropteroyltriglutamate--homocysteine methyltransferase (EC 2.1.1.14).

Regulon: Cobalamin regulon
Biological process: Cobalamin biosynthesis
Effector: Adenosylcobalamin
Regulator family: RF00174
Regulog: Cobalamin - Bacillales
